Regulation of intestinal epithelial structure maintenance enabled by ace Drer
Organism: Danio rerio
Type: Gene Ontology causal activity model

Activities:
1. activity of ace [mutant phenotype: PMID 38891786]
   is causally upstream of or within regulation of intestinal epithelial structure maintenance [mutant phenotype: PMID 38891786]

Gene products: ace